A KEGG ortholog group

Diseases:
  Cleft lip and/or cleft palate (H00516)

Functional classification:
  KEGG Orthology (KO) > Brite Hierarchies > Protein families: genetic information processing > Transcription factors
  Transcription factors > Eukaryotic type > Helix-turn-helix > Homeo domain ANTP: NKL

Name of this ortholog: homeobox protein DLX1/4/6
KEGG ortholog K09314
Symbol: DLX1_4_6

Genes in model organisms:
  Homo sapiens (human): DLX1, DLX4, DLX6
  Mus musculus (house mouse): Dlx1, Dlx4, Dlx6
  Rattus norvegicus (rat): Dlx1, Dlx4, Dlx6
  Danio rerio (zebrafish): dlx4a, dlx1a, dlx4b, dlx6a

References:
  Chase MB et al. BP1, a homeodomain-containing isoform of DLX4, represses the beta-globin gene. Mol Cell Biol 22:2505-14 (2002) doi:10.1128/MCB.22.8.2505-2514.2002
  Li H et al. Expression and function of Dlx genes in the osteoblast lineage. Dev Biol 316:458-70 (2008) doi:10.1016/j.ydbio.2008.01.001
